CCDC38 (Homo sapiens): relations recorded in Comparative Toxicogenomics Database
Pathway Commons computed the links between genes from records about chemicals. Many just mean that two genes share a chemical or a treatment in the cited papers.

CCDC38 has its expression controlled by PPARA [PMID 19710929].
CCDC38 is affected by S-(1,2-dichlorovinyl)-L-cysteine [PMID 35811015]; aflatoxin B1 [PMID 27153756, 30157460]; all-trans-retinoic acid [PMID 33167477]; fonofos [PMID 22847954]; hydrogen peroxide [PMID 18951874]; lipopolysaccharide [PMID 35811015]; parathion [PMID 22847954]; pirinixic acid [PMID 19710929]; terbufos [PMID 22847954].